# Iomazenil (123I) (JAN/INN)
KEGG drug D02283
Also called: Benzodine (TN)

[Properties]
- Formula: C15H14IN3O3
- Exact mass: 407.0091
- Mol weight: 411.19

[Efficacy]
- Diagnostic aid, Radioactive agent

[Targets]
- GABAA-receptor (benzodiazepine binding site) antagonist

[Pathways of the targets]
- Neuroactive ligand-receptor interaction (hsa04080)
- GABAergic synapse (hsa04727)

[Interactions]
- Drug interaction

[Classification]
- Therapeutic category of drugs in Japan > 4  Agents affecting cellular function > 43  Radioactive drugs > 430  Radioactive drugs > 4300  Radioactive drugs
- Target-based classification of drugs > Ion channels > Ligand-gated ion channels > GABA (ionotropic) > GABR
- New drug approvals in Japan [br08318.html] > Drugs with new active ingredients

[Comment]
- benzodiazepine derivative
- Therapeutic category: 4300
- Product: D02283<JP>

[Cross-references]
- CAS: 127396-36-5
- PubChem: 7849342
- LigandBox: D02283
- J-GLOBAL: J561.798G
